Reaction: betaine-CoA hydrolase
KEGG reaction R13307

[Equation]
Betaine-CoA + H2O <=> Betaine + CoA

[Compounds]
* H2O (C00001, H2O)
* CoA (C00010, C21H36N7O16P3S)
* Betaine (C00719, C5H11NO2)
* Betaine-CoA (C22906)

[Enzymes]
* betainyl-CoA thioesterase (EC 3.1.2.33)
